Venlafaxine Hydrochloride
Danio rerio, Comparative Toxicogenomics Database, MeSH D000069470

Effects on cell and tissue processes:
- Venlafaxine Hydrochloride affects the reaction [Fluoxetine affects cortisol biosynthetic process], in Body Regions (PMID 31305910)
- Venlafaxine Hydrochloride affects the reaction [Fluoxetine affects oviposition], in Body Regions (PMID 31305910)
